A KEGG module

Reaction steps
(1) Chorismate => Isochorismate. Chorismate <=> Isochorismate (R01717, EC 5.4.4.2); catalysed by menaquinone-specific isochorismate synthase (menF, K02552). Genes: Arabidopsis ICS2, EDS16; E. coli menF.
(2) Isochorismate => 2-Succinyl-5-enolpyruvyl-6-hydroxy-3-cyclohexene-1-carboxylate. Isochorismate + 2-Oxoglutarate <=> 2-Succinyl-5-enolpyruvyl-6-hydroxy-3-cyclohexene-1-carboxylate + CO2 (R08165, EC 2.2.1.9); catalysed by 2-succinyl-5-enolpyruvyl-6-hydroxy-3-cyclohexene-1-carboxylate synthase (menD, K02551). Genes: E. coli menD.
(3) 2-Succinyl-5-enolpyruvyl-6-hydroxy-3-cyclohexene-1-carboxylate => (1R,6R)-6-Hydroxy-2-succinylcyclohexa-2,4-diene-1-carboxylate. 2-Succinyl-5-enolpyruvyl-6-hydroxy-3-cyclohexene-1-carboxylate <=> (1R,6R)-6-Hydroxy-2-succinylcyclohexa-2,4-diene-1-carboxylate + Pyruvate (R08166, EC 4.2.99.20); catalysed by 2-succinyl-6-hydroxy-2,4-cyclohexadiene-1-carboxylate synthase (menH, K08680). Genes: E. coli menH.
(4) (1R,6R)-6-Hydroxy-2-succinylcyclohexa-2,4-diene-1-carboxylate => 2-Succinylbenzoate. 2-Succinylbenzoate + H2O <=> (1R,6R)-6-Hydroxy-2-succinylcyclohexa-2,4-diene-1-carboxylate (R04031, EC 4.2.1.113); catalysed by o-succinylbenzoate synthase (menC, K02549). Genes: E. coli menC.
(5) 2-Succinylbenzoate => 2-Succinylbenzoyl-CoA. ATP + 2-Succinylbenzoate + CoA <=> AMP + Diphosphate + 2-Succinylbenzoyl-CoA (R04030, EC 6.2.1.26); catalysed by o-succinylbenzoate---CoA ligase (menE, K01911). Genes: E. coli menE.
(6) 2-Succinylbenzoyl-CoA => 1,4-Dihydroxy-2-naphthoyl-CoA. 2-Succinylbenzoyl-CoA <=> 1,4-Dihydroxy-2-naphthoyl-CoA + H2O (R07263, EC 4.1.3.36); catalysed by naphthoate synthase (menB, K01661). Genes: Arabidopsis ECHID; E. coli menB.
(7) 1,4-Dihydroxy-2-naphthoyl-CoA => 1,4-Dihydroxy-2-naphthoate. 1,4-Dihydroxy-2-naphthoyl-CoA + H2O <=> 1,4-Dihydroxy-2-naphthoate + CoA (R07262, EC 3.1.2.28); catalysed by 1,4-dihydroxy-2-naphthoyl-CoA hydrolase (menI, DHNAT, K19222). Genes: Arabidopsis DHNAT1, DHNAT2; E. coli menI.
(8) 1,4-Dihydroxy-2-naphthoate + all-trans-Polyprenyl diphosphate => Demethylmenaquinol. all-trans-Polyprenyl diphosphate + 1,4-Dihydroxy-2-naphthoate <=> Demethylmenaquinol + Diphosphate + CO2 (R10757, EC 2.5.1.74); catalysed by 1,4-dihydroxy-2-naphthoate polyprenyltransferase (menA, K02548). Genes: E. coli menA.
(9) Demethylmenaquinol => Menaquinol. Demethylmenaquinol + S-Adenosyl-L-methionine <=> Menaquinol + S-Adenosyl-L-homocysteine (R09736, EC 2.1.1.163); catalysed by demethylmenaquinone methyltransferase / 2-methoxy-6-polyprenyl-1,4-benzoquinol methylase (ubiE, K03183). Genes: E. coli ubiE.

Required orthologs, block by block
(1) menaquinone-specific isochorismate synthase (menF, K02552)
(2) 2-succinyl-5-enolpyruvyl-6-hydroxy-3-cyclohexene-1-carboxylate synthase (menD, K02551)
(3) 2-succinyl-6-hydroxy-2,4-cyclohexadiene-1-carboxylate synthase (menH, K08680)
(4) o-succinylbenzoate synthase (menC, K02549)
(5) o-succinylbenzoate---CoA ligase (menE, K01911)
(6) naphthoate synthase (menB, K01661)
(7) 1,4-dihydroxy-2-naphthoyl-CoA hydrolase (menI, DHNAT, K19222)
(8) 1,4-dihydroxy-2-naphthoate polyprenyltransferase (menA, K02548)
(9) demethylmenaquinone methyltransferase / 2-methoxy-6-polyprenyl-1,4-benzoquinol methylase (ubiE, K03183)

Logical definition
K02552 K02551 K08680 K02549 K01911 K01661 K19222 K02548 K03183

Organisms with the complete set
- 1350 genomes: Bacteria 1348, Other 2
- Including Escherichia coli K-12 MG1655, Bacillus subtilis subsp. subtilis 168

Name of this module: Menaquinone biosynthesis, chorismate (+ polyprenyl-PP) => menaquinol
KEGG module M00116
Class: Pathway modules > Metabolism of cofactors and vitamins > Cofactor and vitamin metabolism

Pathways
- Ubiquinone and other terpenoid-quinone biosynthesis (map00130)
- Metabolic pathways (map01100)
- Biosynthesis of secondary metabolites (map01110)
- Biosynthesis of cofactors (map01240)

References
- Chen M et al. Identification of a hotdog fold thioesterase involved in the biosynthesis of menaquinone in Escherichia coli. J Bacteriol 195:2768-75 (2013) doi:10.1128/JB.00141-13
- Joshi S et al. Novel enzymology in futalosine-dependent menaquinone biosynthesis. Curr Opin Chem Biol 47:134-141 (2018) doi:10.1016/j.cbpa.2018.09.015
